Pathway: L-histidine degradation into L-glutamate
Organism: Vibrio vulnificus (strain YJ016)

Class: Amino-acid degradation

Sub-pathway: N-formimidoyl-L-glutamate from L-histidine
Step 1 of 3: Histidine ammonia-lyase, gene hutH (VV1952), UniProt Q7MK58, EC 4.3.1.3
  L-histidine = trans-urocanate + NH4(+) [RHEA:21232]
  Location: Cytoplasm
  Evidence for the pathway: by sequence model
Step 2 of 3: Urocanate hydratase, gene hutU (VV1951), UniProt Q7MK59, EC 4.2.1.49
  4-imidazolone-5-propanoate = trans-urocanate + H2O [RHEA:13101]
  Cofactors: NAD(+)
  Location: Cytoplasm
  Function: Catalyzes the conversion of urocanate to 4-imidazolone-5-propionate.
  Evidence for the pathway: by sequence model
Step 3 of 3: Imidazolonepropionase, gene hutI (VV1949), UniProt Q7MK61, EC 3.5.2.7
  4-imidazolone-5-propanoate + H2O = N-formimidoyl-L-glutamate [RHEA:23660]
  Cofactors: Zn(2+), Fe(3+)
  Location: Cytoplasm
  Evidence for the pathway: by sequence model

Sub-pathway: L-glutamate from N-formimidoyl-L-glutamate (hydrolase route)
Step 1 of 1: Formimidoylglutamase, gene hutG (VV1950), UniProt P60111, EC 3.5.3.8
  N-formimidoyl-L-glutamate + H2O = formamide + L-glutamate [RHEA:22492]
  Cofactors: Mn(2+)
  Function: Catalyzes the conversion of N-formimidoyl-L-glutamate to L-glutamate and formamide.
  Evidence for the pathway: by sequence model
